Organism: Trichlorobacter lovleyi (strain ATCC BAA-1151 / DSM 17278 / SZ) (Geobacter lovleyi)

Member: Fructose-1,6-bisphosphatase class 1, gene fbp (Glov_1964), UniProt B3E2M3, EC 3.1.3.11
  beta-D-fructose 1,6-bisphosphate + H2O = beta-D-fructose 6-phosphate + phosphate [RHEA:11064]
  Cofactors: Mg(2+)
  Location: Cytoplasm
  Evidence for the pathway: by sequence model
Member: Triosephosphate isomerase, gene tpiA (Glov_1618), UniProt B3E9Q8, EC 5.3.1.1
  D-glyceraldehyde 3-phosphate = dihydroxyacetone phosphate [RHEA:18585]
  Location: Cytoplasm
  Function: Involved in the gluconeogenesis. Catalyzes stereospecifically the conversion of dihydroxyacetone phosphate (DHAP) to D-glyceraldehyde-3-phosphate (G3P).
  Evidence for the pathway: by sequence model

Pathway: gluconeogenesis (carbohydrate biosynthesis) in Trichlorobacter lovleyi (strain ATCC BAA-1151 / DSM 17278 / SZ) (Geobacter lovleyi).
